Variant: PIK3R1 mutation
KEGG variant 5295v1, Homo sapiens
Type: Loss of function
Gene: PIK3R1  phosphatidylinositol 3-kinase regulatory subunit alpha isoform 1

Variations
- mutations; OmimVar: 171833

Networks
- TCR/BCR signaling (nt06537)

Diseases
- Agammaglobulinemias (H00085)
- SHORT syndrome (H01370)

References
- Dyment DA et al. Mutations in PIK3R1 cause SHORT syndrome. Am J Hum Genet 93:158-66 (2013) doi:10.1016/j.ajhg.2013.06.005
- Conley ME et al. Agammaglobulinemia and absent B lineage cells in a patient lacking the p85alpha subunit of PI3K. J Exp Med 209:463-70 (2012) doi:10.1084/jem.20112533
